Pathway figure: Microbial metabolites and immune regulation: New targets for major depressive disorder
Paper: Microbial metabolites and immune regulation: New targets for major depressive disorder. Andrea Merchak, et al. Brain Behav Immun Health. 2020 Dec;9:100169. PMC8474524, F3

Caption: The aryl hydrocarbon receptor (AHR) has a complex ligand and cell specific repertoire of activity. The nuance of its function depends on the affinity of the ligands available as well as the presence of antagonists (not pictured). Most members of the kynurenine metabolic pathway act as AHR agonists leading to changes in the T cell compartment as well as stress hormone release.
